Glyoxylates
Danio rerio, Comparative Toxicogenomics Database, MeSH D006038

Effects on cell and tissue processes:
- Glyoxylates affects response to cyanide, in Embryo, Nonmammalian (PMID 29879736)
